Uridine Diphosphate Glucuronic Acid
Rattus norvegicus, Comparative Toxicogenomics Database, MeSH D014535

Effects on cell and tissue processes:
- [Aroclors co-treated with Glutathione co-treated with Uridine Diphosphate Glucuronic Acid co-treated with Phosphoadenosine Phosphosulfate] results in increased xenobiotic metabolic process, in Microsomes, Liver (PMID 29162470)
